Gluconeogenesis in Peptoniphilus asaccharolyticus (Peptostreptococcus asaccharolyticus)

Class: Carbohydrate biosynthesis

Member: L-serine dehydratase, alpha chain, gene sdhA, UniProt P33073, EC 4.3.1.17
  L-serine = pyruvate + NH4(+) [RHEA:19169]
  Cofactors: [4Fe-4S] cluster
Member: L-serine dehydratase, beta chain, gene sdhB, UniProt P33074, EC 4.3.1.17
  L-serine = pyruvate + NH4(+) [RHEA:19169]
  Cofactors: [4Fe-4S] cluster
